dpr4
Organism: Drosophila melanogaster

Ligands in cell-cell communication lists:
1. DIP-eta: listed by FlyPhoneDB2; other; high rank; annotation
2. DIP-iota: listed by FlyPhoneDB2; other; high rank; annotation
3. DIP-theta: listed by FlyPhoneDB2; other; high rank; annotation